Reaction: 3-oxo-(5Z,8Z)-dodecadienoyl-CoA (MNXM1091868) + CoA (MNXM727276) = (3Z,6Z)-decadienoyl-CoA (MNXM1092796) + acetyl-CoA (MNXM1104266)
Not balanced or not checked.
Compounds:
- 3-oxo-(5Z,8Z)-dodecadienoyl-CoA (MNXM1091868; biggM:3odd58coa)
- CoA (MNXM727276; chebi:57287), C21H32N7O16P3S, charge -4, SMILES CC(C)(COP(=O)([O-])OP(=O)([O-])OC[C@H]1O[C@@H](N2C=NC3=C2N=CN=C3N)[C@H](O)[C@@H]1OP(=O)([O-])[O-])[C@@H](O)C(=O)NCCC(=O)NCCS
- (3Z,6Z)-decadienoyl-CoA (MNXM1092796; biggM:dc36coa)
- acetyl-CoA (MNXM1104266; chebi:57288), C23H34N7O17P3S, charge -4, SMILES CC(=O)SCCNC(=O)CCNC(=O)[C@H](O)C(C)(C)COP(=O)([O-])OP(=O)([O-])OC[C@H]1O[C@@H](N2C=NC3=C2N=CN=C3N)[C@H](O)[C@@H]1OP(=O)([O-])[O-]

The same reaction in each source database:
- BiGG: Acetyl-CoA + (3Z,6Z)-decadienoyl-CoA = Coenzyme A + 3-oxo-(5Z,8Z)-dodecadienoyl-CoA

Names: Beta-ketoacyl CoA thiolase (12:2 3-oxo-(5Z,8Z))

Source identifiers: BiGG KAT122_3OXO5Z8Z_m
MetaNetX MNXR159027
